iCHOv1_DG44: Intracellular demand
Organism: Cricetulus griseus
36 reactions.
The model file names no subsystems; reactions are grouped by the subsystem or pathway that their identifiers have in BiGG, VMH, KEGG or MetaCyc, so a group may be only a fragment of its pathway.

Boundary reactions, nucleus, leaves the system: 13-cis-oxo-retinoic acid; 13-cis-retinoate; DATP; DCTP; DGTP; DTTP; 4 hydroxy retinoic acid; 4-oxo-retonoic acid.
Boundary reactions, lysosome, leaves the system: Asn X Ser FSLASH Thr l; Protein-linked serine residue (glycosaminoglycan attachment site); Ser FSLASH Thr g.
Boundary reactions, mitochondria, leaves the system: DATP; DCTP; DGTP; DTTP.
Boundary reactions, endoplasmic reticulum, leaves the system: Glycophosphatidylinositol (GPI) signal sequence (C-terminal peptide); Deacylated-(phosphoethanolaminyl-dimannosyl),(phosphoethanolaminyl)-mannosyl-glucosaminyl-acylphosphatidylinositol; Deacylated-glycophosphatidylinositol (GPI)-anchored protein; Ethanolamine phosphate.
Boundary reactions, golgi apparatus, closed by default: Epo.
Boundary reactions, golgi apparatus, leaves the system: T antigen (core 1); Core5 g; Core7 g; Core8 g; DsT antigen g; GlcNAc-alpha-1,4-Core 2; ((N-acetyl-D-glucosaminyl)5-(alpha-D-mannosyl)2-beta-D-mannosyl-diacetylchitobiosyl)-L-asparagine (protein); STn antigen g.
Boundary reactions, cytosol, leaves the system: Alpha-Tocopherol; Alpha-Tocotrienol; Beta-Tocopherol; 2-keto-3-deoxy-D-glycero-D-galactononic acid; Spermine; Gamma-Tocopherol; 5,6-Indolequinone-2-carboxylic acid; L-Tryptophan.